ERF (Ets2 repressor factor)
Signalling relations curated in SPIKE. Organism: Homo sapiens.

- Member of: ETS TFs (family)
- Upstream: MIR204 inhibits (-) ERF. Real-Time RT-PCR [Lee 2010, PMID 20369013]
- Interacts with: CSNK1A1 [PMID 12062430]